Caption: Timeline highlighting major events in the pathway of translation of deep brain stimulation (DBS). PD, Parkinson's disease; CT, computed tomography.
Paper: Pathways of Translation: Deep Brain Stimulation. Michael R. Gionfriddo, et al. Clin Transl Sci. 2013 Dec;6(6):497-501. PMC4057890, F2
Pathway figure: Timeline highlighting major events in the pathway of translation of deep brain stimulation (DBS)
